# Clorprenaline hydrochloride (JAN/USAN)
KEGG drug D01835

[Properties]
* Formula: C11H16ClNO. HCl. H2O
* Exact mass: 267.0793
* Mol weight: 268.18

[Efficacy]
* Bronchodilator, beta2-Adrenergic receptor agonist

[Targets]
* ADRB2

[Pathways of the targets]
* Calcium signaling pathway (hsa04020)
* cAMP signaling pathway (hsa04024)
* Neuroactive ligand-receptor interaction (hsa04080)

[Class]
* Cardiovascular agent
* DG01456  Adrenergic receptor agonist
* DG01455  beta-Adrenergic receptor agonist
* DG01452  beta2-Adrenergic receptor agonist

[Classification]
* Drug groups > Cardiovascular agent > DG01456  Adrenergic receptor agonist > DG01455  beta-Adrenergic receptor agonist > DG01452  beta2-Adrenergic receptor agonist
* Target-based classification of drugs > G Protein-coupled receptors > Rhodopsin family > Adrenaline > ADRB2

[Comment]
* Phenethylamine derivative

[Cross-references]
* CAS: 5588-22-7
* PubChem: 7848897
* LigandBox: D01835
